Possible Homo sapiens genes, matched automatically to the figure's text: SMAD3, SMAD2, SMAD4, APC, CTNNB1

Caption: Signalling pathways of renal fibrosis mediated by endothelial‐mesenchymal transition in DKD. For example, transforming growth factor‐β (TGF‐β) signalling pathway, Wnt signalling pathway and microRNA (miRNA) network. TGF‐β, transforming growth factor‐β; TGFβR, TGF‐β receptor; miRNA and microRNA
Paper: Research progress of endothelial‐mesenchymal transition in diabetic kidney disease. Ying Chen, et al. J Cell Mol Med. 2022 Jun;26(12):3313-3322. PMC9189345, F1
Pathway figure: Research progress of endothelial‐mesenchymal transition in diabetic kidney disease
